Category: Quinone
Organism: Homo sapiens
Source: UniProt keyword, keyword

Members (3):
1. SQOR, VKORC1, VKORC1L1